# VPS10 domain-containing receptor SorCS3
KEGG ortholog K27083
Symbol: SORC3

Functional classification
KEGG Orthology (KO) > Brite Hierarchies > Protein families: genetic information processing > Membrane trafficking
Membrane trafficking > Endocytosis > Others > Others
Membrane trafficking > Endosome - Lysosome transport > Others > Others
Membrane trafficking > Endosome - Golgi transport > Others > Others

Genes in model organisms
Homo sapiens (human): SORCS3
Mus musculus (house mouse): Sorcs3
Rattus norvegicus (rat): Sorcs3
Danio rerio (zebrafish): sorcs3a

Cross-references
TC: 9.A.63.1.4

References
Hampe W et al. The genes for the human VPS10 domain-containing receptors are large and contain many small exons. Hum Genet 108:529-36 (2001) PMID:11499680
